Caption: Proposed biosynthetic pathway for afrormosin, alfalone, and irisolidone in M. truncatula cell cultures. The represented enzymes are: F6H, flavanone-6-hydroxylase; I6H, isoflavone-6-hydroxylase; OMT; GT, glucosyl transferase; and MT, malonyl transferase.
Paper: Metabolomics Reveals Novel Pathways and Differential Mechanistic and Elicitor-Specific Responses in Phenylpropanoid and Isoflavonoid Biosynthesis in Medicago truncatula Cell Cultures. Mohamed A. Farag, et al. Plant Physiol. 2008 Feb;146(2):387-402. PMC2245840, Figure 9
Pathway figure: Proposed biosynthetic pathway for afrormosin, alfalone, and irisolidone in M
